Pathway figure: TLR signalling
Paper: Different dimerisation mode for TLR4 upon endosomal acidification?. Monique Gangloff. Trends Biochem Sci. 2012 Mar;37(3):92-98. PMC3323831, F1
Automatic matches of the figure's words to Homo sapiens gene names (unchecked): TLR2, TLR1, TLR5, TLR6, TLR4, MAL, CD14, MYD88, TLR9, TLR7, TLR8, TLR3, TRAF6, IRF3, IRF7, FADD

Caption: TLR signalling. There are two types of TLRs, those located at the plasma membrane that sense microbial membrane components and the intracellular ones that sense microbial nucleic acids. TLR4 can signal both at the plasma membrane and at endosomes, where it can be activated by viral envelope glycoproteins. All TLRs signal via the adaptor MyD88, except TLR3 that can function only via TRIF. MyD88 leads to the activation of kinases such as IL-1 receptor-associated kinases (IRAKs). The resulting phosphorylation cascade activates members of TNF receptor associated factor 6 (TRAF6) and, ultimately, transcription factors NF-κB, JNK and p38 (as well as IRF7 for TLR7 and TLR9). The TRIF pathway stimulates TRAF6, Fas-associated protein with death domain (FADD) and the transcription factors IRF3, IRF7, NF-κB. TLR4 is the only receptor that can engage both MyD88-dependent and -independent pathways. It requires bridging adaptors TRAM and Mal to recruit MyD88 and TRIF, respectively. TLR2 depends only partially on Mal. Membrane signalling triggers an inflammatory response whereas intracellular TLR signalling leads to antiviral and adjuvant responses.
